NKTR
Organism: Homo sapiens
Identifier: P30414
Protein name: NK-tumor recognition protein

Regulation collected from pathway and interaction resources:
- ATM (Serine-protein kinase ATM) acts on NKTR [SPIKE; PMID 17525332]
- Binding partners, no direction known: MAPK14 [SPIKE; PMID 20936779]

Intercellular roles and location: intracellular, plasma membrane